Abaloparatide (USAN/INN)
KEGG drug D10885
Also called: Tymlos (TN)

[Properties]
- Formula: C174H300N56O49
- Exact mass: 3958.2705
- Mol weight: 3960.59
- Type: Peptide Modified peptide
- Sequence: Ala Val Ser Glu His Gln Leu Leu His Asp Lys Gly Lys Ser Ile Gln Asp Leu Arg Arg Arg Glu Leu Leu Glu Lys Leu Leu Aib Lys Leu His Thr Ala

[Efficacy]
- Osteoporosis agent, Osteogenesis stimulant, Parathyroid hormone receptor 1 agonist

[Diseases]
- Osteoporosis

[Targets]
- PTH1R

[Class]
- Hormonal agent
- DG01661  Parathyroid hormone and parathyroid hormone-related protein analog
- Musculo-skeletal system agent
- DG03232  Osteoporosis agent

[Classification]
- Anatomical Therapeutic Chemical (ATC) classification > H SYSTEMIC HORMONAL PREPARATIONS, EXCL. SEX HORMONES AND INSULINS > H05 CALCIUM HOMEOSTASIS > H05A PARATHYROID HORMONES AND ANALOGUES > H05AA Parathyroid hormones and analogues > H05AA04 Abaloparatide
- USP drug classification > Metabolic Bone Disease Agents > Calcium Regulating Hormones > Abaloparatide
- Drug groups > Hormonal agent > DG01661  Parathyroid hormone and parathyroid hormone-related protein analog > DG03050  Abaloparatide
- Drug groups > Musculo-skeletal system agent > DG03232  Osteoporosis agent > DG03050  Abaloparatide
- Drug classes > Musculo-skeletal system agent > DG03232  Osteoporosis agent
- Target-based classification of drugs > G Protein-coupled receptors > Secretin receptor family > Parathyroid hormone > PTH1R
- New drug approvals in the USA [br08319.html] > New molecular entities and new therapeutic biological products
- New drug approvals in the USA, Europe and Japan [br08328.html] > Approval dates by FDA, EMA and PMDA

[Comment]
- Human parathyroid hormone related peptide analog (hPTHrP)
- Treatment of osteoporosis
- ATC code: H05AA04
- Chemical structure group: DG03050
- Product (DG03050): D10885<US> D11563<JP>

[Cross-references]
- CAS: 247062-33-5
- PubChem: 336445203
